7-cyano-7-deazaguanine biosynthesis in Gillisella ampelina (strain ATCC BAA-846 / DSM 112012 / S4) (Agrobacterium vitis)

Class: Purine metabolism

Member: 7-cyano-7-deazaguanine synthase, gene queC (Avi_3719), UniProt B9JS46, EC 6.3.4.20
  7-carboxy-7-carbaguanine + NH4(+) + 2 ATP => 7-cyano-7-carbaguanine + 2 AMP + 2 diphosphate + 2 H(+) [RHEA:27982]
  7-carboxy-7-carbaguanine + ATP + H(+) => 7-carboxyadenylyl-7-carbaguanine + diphosphate [RHEA:85175]
  7-carboxyadenylyl-7-carbaguanine + NH4(+) => 7-amido-7-carbaguanine + AMP + 2 H(+) [RHEA:85179]
  7-amido-7-carbaguanine + ATP => 7-iminomethyladenylyl-7-carbaguanine + diphosphate [RHEA:85183]
  7-iminomethyladenylyl-7-carbaguanine => 7-cyano-7-carbaguanine + AMP + H(+) [RHEA:85187]
  Cofactors: Zn(2+)
  Function: Catalyzes the ATP-dependent conversion of 7-carboxy-7-deazaguanine (CDG) to 7-cyano-7-deazaguanine (preQ(0)).
  Evidence for the pathway: by sequence model
